Pathway figure: ROLES OF THE RAF/MEK/ERK PATHWAY IN CELL GROWTH, MALIGNANT TRANSFORMATION AND DRUG RESISTANCE
Paper: ROLES OF THE RAF/MEK/ERK PATHWAY IN CELL GROWTH, MALIGNANT TRANSFORMATION AND DRUG RESISTANCE. James A. McCubrey, et al. Biochim Biophys Acta. ;1773(8):1263-1284. PMC2696318, F1
Possible Homo sapiens genes, matched automatically to the figure's text: SHE, GRB2, BAX

Caption: The Raf/MEK/ERK pathway is regulated by Ras as well as various kinases, which serve to phosphorylate S/T and Y residues on Raf. Some of these phosphorylation events serve to enhance Raf activity (shown by a black P in a white circle) whereas others serve to inhibit Raf activity (shown by a white P in a black circle. Moreover there are phosphatases such as PP2A, which remove phosphates on certain regulatory residues. The downstream transcription factors regulated by this pathway are indicated in diamond shaped outlines.
